FAR1 (Fatty acyl-CoA reductase 1, Q8WVX9), Homo sapiens

Lipid metabolism enzyme curated in SwissLipids (SLP:000000208). Curated reactions: 1.

- 2 NADPH + 2 H+ + hexadecanoyl-CoA => 2 NADP+ + hexadecan-1-ol + CoA [RHEA:36316]